Reaction: L-alanine [side 1] + Na(+) [side 2] + L-methionine [side 2] = L-alanine [side 2] + Na(+) [side 1] + L-methionine [side 1]
Mass and charge balanced. Transport between compartments.
Compounds:
- L-alanine (MNXM1105732; chebi:57972), C3H7NO2, charge 0, SMILES C[C@H]([NH3+])C(=O)[O-]
- Na(+) (MNXM27; chebi:29101), Na, charge 1, SMILES [Na+]
- L-methionine (MNXM738804; chebi:57844), C5H11NO2S, charge 0, SMILES CSCC[C@H]([NH3+])C(=O)[O-]

The same reaction in each source database:
- BiGG: L-Methionine [cytosol] + Sodium [cytosol] + L-Alanine [extracellular] = L-Alanine [cytosol] + L-Methionine [extracellular] + Sodium [extracellular]
- VMH: Sodium [extracellular] + L-alanine [cytosol] + L-methionine [extracellular] => Sodium [cytosol] + L-alanine [extracellular] + L-methionine [cytosol]

Names: Y+LAT2 Utilized transport

Source identifiers: BiGG r1733, VMH r1733
MetaNetX MNXR105660
